ADAM17
Organism: Homo sapiens

Complexes listed under this subunit:
ADAM17 x4 [PDB; PDB:2fv5, PDB:3edz, PDB:3o64, PDB:3kmc, PDB:3lea, PDB:3l0v, PDB:3lgp, PDB:2i47]